Reaction: ATP + L-Glutamate + L-alpha-Aminobutyrate <-> ADP + Phosphate + L-gamma-Glutamyl-L-alpha-aminobutyrate (SABIO-RK)

Escherichia coli: glutamate---cysteine ligase (EC 6.3.2.2), gshA (P0A6W9), gshA (Q8X900), gshA (P0A6X0). Source: Escherichia coli gamma-Glutamylcysteine Synthetase (PMID 11675389).
  ATP + L-alpha-Aminobutyrate + L-Glutamate => ADP + Phosphate + L-gamma-Glutamyl-L-alpha-aminobutyrate; cofactor Mg2+; recombinant; pH 8.2, 37 °C; concentration(L-Glutamate) 0.025 M, Km(L-alpha-Aminobutyrate) 0.0039 ± 0.0004 M, Vmax 825 ± 33.33 mol s^-1 g^-1, concentration(ATP) 0.01 M, concentration(L-alpha-Aminobutyrate) 0 to 0.025 M, concentration(Mg2+) 0.025 M
Escherichia coli: glutamate---cysteine ligase (EC 6.3.2.2), gshA (P0A6X0), gshA (P0A6W9), gshA (Q8X900). Source: Escherichia coli gamma-Glutamylcysteine Synthetase (PMID 11675389).
  L-alpha-Aminobutyrate + L-Glutamate + ATP => ADP + L-gamma-Glutamyl-L-alpha-aminobutyrate + Phosphate; cofactor Mg2+; recombinant; pH 8.2, 37 °C; concentration(ATP) 0.01 M, Vmax 880.6 ± 34.72 mol s^-1 g^-1, concentration(L-Glutamate) 0 to 0.025 M, Km(L-Glutamate) 0.0019 ± 0.0002 M, concentration(Mg2+) 0.025 M, concentration(L-alpha-Aminobutyrate) 0.025 M
  L-alpha-Aminobutyrate + ATP + L-Glutamate => Phosphate + L-gamma-Glutamyl-L-alpha-aminobutyrate + ADP; cofactor Mn2+; recombinant; pH 8.2, 37 °C; Vmax 34.72 ± 4.167 mol s^-1 g^-1, concentration(Mn2+) 0.01 M, concentration(L-Glutamate) 0 to 0.025 M, concentration(L-alpha-Aminobutyrate) 0.025 M, Km(L-Glutamate) 0.00032 ± 3e-05 M, concentration(ATP) 0.01 M
Escherichia coli: glutamate---cysteine ligase (EC 6.3.2.2), gshA (Q8X900), gshA (P0A6W9), gshA (P0A6X0). Source: Escherichia coli gamma-Glutamylcysteine Synthetase (PMID 11675389).
  L-alpha-Aminobutyrate + L-Glutamate + ATP => ADP + L-gamma-Glutamyl-L-alpha-aminobutyrate + Phosphate; cofactor Mn2+; recombinant; pH 8.2, 37 °C; concentration(Mn2+) 0.01 M, Vmax 44.44 ± 3.333 mol s^-1 g^-1, Km(L-alpha-Aminobutyrate) 0.00041 ± 0.0001 M, concentration(L-Glutamate) 0.025 M, concentration(ATP) 0.01 M, concentration(L-alpha-Aminobutyrate) 0 to 0.025 M
Rattus norvegicus: glutamate---cysteine ligase (EC 6.3.2.2).
  ATP + L-alpha-Aminobutyrate + L-Glutamate => L-gamma-Glutamyl-L-alpha-aminobutyrate + Phosphate + ADP; rate law Michaelis-Menten; pH 8.2, 37 °C; concentration(L-Glutamate) 0.01 M, concentration(ATP) 0.005 M, Km(L-alpha-Aminobutyrate) 0.00071 M, concentration(L-alpha-Aminobutyrate) 0 to 0.01 M, Vmax 0.02617 katal g^-1
Streptococcus agalactiae: glutamate---cysteine ligase (EC 6.3.2.2), gshAB (Q8DXM9). Source: Glutathione Synthesis in Streptococcus agalactiae (PMID 15642737).
  L-Glutamate + L-alpha-Aminobutyrate + ATP => Phosphate + L-gamma-Glutamyl-L-alpha-aminobutyrate + ADP; recombinant; pH 8.4, 37 °C; concentration(L-Glutamate) 0.1 M, concentration(L-alpha-Aminobutyrate) 0.025 M, concentration(ATP) 0.01 M, Km(L-alpha-Aminobutyrate) 0.0082 ± 0.001 M, Vmax 0.01913 ± 0.001217 katal g^-1